MNXR167025: reaction in the MetaNetX namespace

Reaction: D-fucose [side 1] = D-fucose [side 2]
Mass and charge balanced. Transport between compartments.
Compounds:
- D-fucose (MNXM1364540; chebi:2179), C6H12O5, charge 0, SMILES C[C@H]1OC(O)[C@H](O)[C@@H](O)[C@H]1O

The same reaction in each source database:
- Rhea 35007: D-fucose(in) = D-fucose(out)
